Pathway: oxidative phosphorylation
Organism: Oryctolagus cuniculus (Rabbit)

Class: Energy metabolism

Member: Cytochrome c oxidase subunit 4 isoform 1, mitochondrial, gene COX4I1, UniProt Q9TTT8
  Location: Mitochondrion inner membrane; Single-pass membrane protein
  Function: Component of the cytochrome c oxidase, the last enzyme in the mitochondrial electron transport chain which drives oxidative phosphorylation. The respiratory chain contains 3 multisubunit complexes succinate dehydrogenase (complex II, CII), ubiquinol-cytochrome c oxidoreductase (cytochrome b-c1 complex, complex III, CIII) and cytochrome c oxidase (complex IV, CIV), that cooperate to transfer electrons derived from NADH and succinate to molecular oxygen, creating an electrochemical gradient over the inner membrane that drives transmembrane transport and the ATP synthase. Cytochrome c oxidase is the component of the respiratory chain that catalyzes the reduction of oxygen to water. Electrons originating from reduced cytochrome c in the intermembrane space (IMS) are transferred via the dinuclear copper A center (CU(A)) of subunit 2 and heme A of subunit 1 to the active site in subunit 1, a binuclear center (BNC) formed by heme A3 and copper B (CU(B)). The BNC reduces molecular oxygen to 2 water molecules using 4 electrons from cytochrome c in the IMS and 4 protons from the mitochondrial matrix.
  Evidence for the pathway: by similarity
Member: Cytochrome c oxidase subunit 6A1, mitochondrial, gene COX6A1, UniProt Q9TTT7
  Location: Mitochondrion inner membrane; Single-pass membrane protein
  Function: Component of the cytochrome c oxidase, the last enzyme in the mitochondrial electron transport chain which drives oxidative phosphorylation. The respiratory chain contains 3 multisubunit complexes succinate dehydrogenase (complex II, CII), ubiquinol-cytochrome c oxidoreductase (cytochrome b-c1 complex, complex III, CIII) and cytochrome c oxidase (complex IV, CIV), that cooperate to transfer electrons derived from NADH and succinate to molecular oxygen, creating an electrochemical gradient over the inner membrane that drives transmembrane transport and the ATP synthase. Cytochrome c oxidase is the component of the respiratory chain that catalyzes the reduction of oxygen to water. Electrons originating from reduced cytochrome c in the intermembrane space (IMS) are transferred via the dinuclear copper A center (CU(A)) of subunit 2 and heme A of subunit 1 to the active site in subunit 1, a binuclear center (BNC) formed by heme A3 and copper B (CU(B)). The BNC reduces molecular oxygen to 2 water molecules unsing 4 electrons from cytochrome c in the IMS and 4 protons from the mitochondrial matrix.
  Evidence for the pathway: by similarity
Member: Cytochrome c oxidase subunit 8B, mitochondrial, gene COX8B, UniProt P80336
  Location: Mitochondrion inner membrane; Single-pass membrane protein
  Function: Component of the cytochrome c oxidase, the last enzyme in the mitochondrial electron transport chain which drives oxidative phosphorylation. The respiratory chain contains 3 multisubunit complexes succinate dehydrogenase (complex II, CII), ubiquinol-cytochrome c oxidoreductase (cytochrome b-c1 complex, complex III, CIII) and cytochrome c oxidase (complex IV, CIV), that cooperate to transfer electrons derived from NADH and succinate to molecular oxygen, creating an electrochemical gradient over the inner membrane that drives transmembrane transport and the ATP synthase. Cytochrome c oxidase is the component of the respiratory chain that catalyzes the reduction of oxygen to water. Electrons originating from reduced cytochrome c in the intermembrane space (IMS) are transferred via the dinuclear copper A center (CU(A)) of subunit 2 and heme A of subunit 1 to the active site in subunit 1, a binuclear center (BNC) formed by heme A3 and copper B (CU(B)). The BNC reduces molecular oxygen to 2 water molecules using 4 electrons from cytochrome c in the IMS and 4 protons from the mitochondrial matrix.
  Evidence for the pathway: by similarity
Member: Cytochrome c oxidase subunit 1, gene MT-CO1, UniProt O79429, EC 7.1.1.9
  4 Fe(II)-[cytochrome c] + O2 + 8 H(+)(in) => 4 Fe(III)-[cytochrome c] + 2 H2O + 4 H(+)(out) [RHEA:11436]
  Cofactors: heme, Cu cation
  Location: Mitochondrion inner membrane; Multi-pass membrane protein
  Function: Component of the cytochrome c oxidase, the last enzyme in the mitochondrial electron transport chain which drives oxidative phosphorylation. The respiratory chain contains 3 multisubunit complexes succinate dehydrogenase (complex II, CII), ubiquinol-cytochrome c oxidoreductase (cytochrome b-c1 complex, complex III, CIII) and cytochrome c oxidase (complex IV, CIV), that cooperate to transfer electrons derived from NADH and succinate to molecular oxygen, creating an electrochemical gradient over the inner membrane that drives transmembrane transport and the ATP synthase. Cytochrome c oxidase is the component of the respiratory chain that catalyzes the reduction of oxygen to water. Electrons originating from reduced cytochrome c in the intermembrane space (IMS) are transferred via the dinuclear copper A center (CU(A)) of subunit 2 and heme A of subunit 1 to the active site in subunit 1, a binuclear center (BNC) formed by heme A3 and copper B (CU(B)). The BNC reduces molecular oxygen to 2 water molecules using 4 electrons from cytochrome c in the IMS and 4 protons from the mitochondrial matrix.
  Evidence for the pathway: by similarity
